VD3 ameliorated NM‐induced cutaneous inflammation by inactivating the NLRP3 inflammasome through the SIRT3–SOD2–mtROS signaling pathway
Vitamin D3 ameliorates nitrogen mustard‐induced cutaneous inflammation by inactivating the NLRP3 inflammasome through the SIRT3–SOD2–mtROS signaling pathway. Xunhu Dong, et al. Clin Transl Med. 2021 Feb;11(2):e312. PMC7882108, F8

Possible Homo sapiens genes, matched automatically to the figure's text: SAMD9L, SIRT3, SOD2, NLRP3, IL16
